MNXR155112: CDP-diacylglycerol synthase(16:0/16:1(9Z))

Reaction: CDP-1,2-diacyl-sn-glycerol(16:0/16:1(9Z)) (MNXM1092655) + diphosphate (MNXM11) = 1-hexadecanoyl-2-9-hexadecenoyl-sn-glycerol-3-phosphate (MNXM1093525) + CTP (MNXM1103718)
Not balanced or not checked.
Compounds:
- CDP-1,2-diacyl-sn-glycerol(16:0/16:1(9Z)) (MNXM1092655; biggM:cdp12dgr1601619Z)
- diphosphate (MNXM11; chebi:33019), HO7P2, charge -3, SMILES [H]OP(=O)([O-])OP(=O)([O-])[O-]
- 1-hexadecanoyl-2-9-hexadecenoyl-sn-glycerol-3-phosphate (MNXM1093525; biggM:pa1601619Z)
- CTP (MNXM1103718; chebi:37563), C9H12N3O14P3, charge -4, SMILES NC1=NC(=O)N([C@@H]2O[C@H](COP(=O)([O-])OP(=O)([O-])OP(=O)([O-])[O-])[C@@H](O)[C@H]2O)C=C1

The same reaction in each source database:
- BiGG CDPDAGS_PALM_HDE_c (CDP-diacylglycerol synthase(16:0/16:1(9Z))): Diphosphate + CDP-1,2-diacyl-sn-glycerol(16:0/16:1(9Z)) = CTP C9H12N3O14P3 + H+ + 1-hexadecanoyl-2-9-hexadecenoyl-sn-glycerol-3-phosphate
